Pathway: L-arginine biosynthesis
Organism: Thermus thermophilus (strain ATCC 27634 / DSM 579 / HB8)

Class: Amino-acid biosynthesis

Regulator: Arginine repressor, gene argR (TTHA1559), UniProt Q5SI21
  Location: Cytoplasm
  Function: Regulates arginine biosynthesis genes.

Sub-pathway: L-ornithine and N-acetyl-L-glutamate from L-glutamate and N(2)-acetyl-L-ornithine (cyclic)
Step 1 of 1: Arginine biosynthesis bifunctional protein ArgJ, gene argJ (TTHA1196), UniProt Q5SJ18, EC 2.3.1.35, 2.3.1.1
  N(2)-acetyl-L-ornithine + L-glutamate = N-acetyl-L-glutamate + L-ornithine [RHEA:15349]
  L-glutamate + acetyl-CoA = N-acetyl-L-glutamate + CoA + H(+) [RHEA:24292]
  Location: Cytoplasm
  Function: Catalyzes two activities which are involved in the cyclic version of arginine biosynthesis: the synthesis of N-acetylglutamate from glutamate and acetyl-CoA as the acetyl donor, and of ornithine by transacetylation between N(2)-acetylornithine and glutamate.
  Evidence for the pathway: by sequence model

Sub-pathway: N(2)-acetyl-L-ornithine from L-glutamate
Step 1 of 4: Arginine biosynthesis bifunctional protein ArgJ, gene argJ (TTHA1196), UniProt Q5SJ18, EC 2.3.1.35, 2.3.1.1
  N(2)-acetyl-L-ornithine + L-glutamate = N-acetyl-L-glutamate + L-ornithine [RHEA:15349]
  L-glutamate + acetyl-CoA = N-acetyl-L-glutamate + CoA + H(+) [RHEA:24292]
  Location: Cytoplasm
  Function: Catalyzes two activities which are involved in the cyclic version of arginine biosynthesis: the synthesis of N-acetylglutamate from glutamate and acetyl-CoA as the acetyl donor, and of ornithine by transacetylation between N(2)-acetylornithine and glutamate.
  Evidence for the pathway: by sequence model
Step 2 of 4: Acetylglutamate kinase, gene argB (TTHA1950), UniProt Q5SGY0, EC 2.7.2.8
  N-acetyl-L-glutamate + ATP = N-acetyl-L-glutamyl 5-phosphate + ADP [RHEA:14629]
  Location: Cytoplasm
  Evidence for the pathway: by sequence model

Sub-pathway: carbamoyl phosphate from bicarbonate
Step 1 of 1: Carbamoyl phosphate synthase small chain, gene carA (TTHA0280), UniProt Q5SLL3, EC 6.3.5.5
  hydrogencarbonate + L-glutamine + 2 ATP + H2O = carbamoyl phosphate + L-glutamate + 2 ADP + phosphate + 2 H(+) [RHEA:18633]
  L-glutamine + H2O = L-glutamate + NH4(+) [RHEA:15889]
  Function: Small subunit of the glutamine-dependent carbamoyl phosphate synthetase (CPSase). CPSase catalyzes the formation of carbamoyl phosphate from the ammonia moiety of glutamine, carbonate, and phosphate donated by ATP, constituting the first step of 2 biosynthetic pathways, one leading to arginine and/or urea and the other to pyrimidine nucleotides. The small subunit (glutamine amidotransferase) binds and cleaves glutamine to supply the large subunit with the substrate ammonia.
  Evidence for the pathway: by sequence model
Step 1 of 1: Carbamoyl phosphate synthase large chain, gene carB (TTHA0612), UniProt Q5SKN1, EC 6.3.4.16, 6.3.5.5
  hydrogencarbonate + L-glutamine + 2 ATP + H2O = carbamoyl phosphate + L-glutamate + 2 ADP + phosphate + 2 H(+) [RHEA:18633]
  hydrogencarbonate + NH4(+) + 2 ATP = carbamoyl phosphate + 2 ADP + phosphate + 2 H(+) [RHEA:18029]
  Cofactors: Mg(2+), Mn(2+)
  Evidence for the pathway: by sequence model

Sub-pathway: L-arginine from L-ornithine and carbamoyl phosphate
Step 2 of 3: Argininosuccinate synthase, gene argG (TTHA0284), UniProt P59846, EC 6.3.4.5
  L-citrulline + L-aspartate + ATP = 2-(N(omega)-L-arginino)succinate + AMP + diphosphate + H(+) [RHEA:10932]
  Location: Cytoplasm
  Evidence for the pathway: by sequence model
Step 3 of 3: Argininosuccinate lyase, gene argH (TTHA0283), UniProt Q5SLL0, EC 4.3.2.1
  2-(N(omega)-L-arginino)succinate = fumarate + L-arginine [RHEA:24020]
  Location: Cytoplasm
  Evidence for the pathway: by sequence model
